arachidonate---CoA ligase
EC 6.2.1.15
Class: Ligases > Forming carbon-sulfur bonds > Acid-thiol ligases
Systematic name: arachidonate:CoA ligase (AMP-forming)
Also called: arachidonoyl-CoA synthetase

Reaction
* ATP + arachidonate + CoA = AMP + diphosphate + arachidonoyl-CoA

Reactions in KEGG
* ATP + Arachidonate + CoA <=> AMP + Diphosphate + Arachidonyl-CoA (R01598)

Substrates
* ATP; arachidonate; CoA

Products
* AMP; diphosphate; arachidonoyl-CoA

Comment
* Not identical with EC 6.2.1.3 long-chain-fatty-acid---CoA ligase. Icosa-8,11,14-trienoate, but not the other long-chain fatty acids, can act in place of arachidonate.

History
* EC 6.2.1.15 created 1984

References
* Wilson DB et al. Discovery of an arachidonoyl coenzyme A synthetase in human platelets. J Biol Chem 257:3510-5 (1982) PMID:7061494
